Organism: Rickettsia massiliae (strain Mtu5)

Member: UDP-3-O-acylglucosamine N-acyltransferase, gene lpxD (RMA_0008), UniProt A8F0C5, EC 2.3.1.191
  a UDP-3-O-[(3R)-3-hydroxyacyl]-alpha-D-glucosamine + a (3R)-hydroxyacyl-[ACP] = a UDP-2-N,3-O-bis[(3R)-3-hydroxyacyl]-alpha-D-glucosamine + holo-[ACP] + H(+) [RHEA:53836]
  Function: Catalyzes the N-acylation of UDP-3-O-acylglucosamine using 3-hydroxyacyl-ACP as the acyl donor. Is involved in the biosynthesis of lipid A, a phosphorylated glycolipid that anchors the lipopolysaccharide to the outer membrane of the cell.
  Evidence for the pathway: by sequence model

Pathway: LPS lipid A biosynthesis (bacterial outer membrane biogenesis) in Rickettsia massiliae (strain Mtu5).
